MNXR151384: TRANS-RXN-201.ce

Reaction: PMF [side 1] + cis-zeatin [side 1] = PMF [side 2] + cis-zeatin [side 2]
Mass and charge balanced. Transport between compartments.
Compounds:
- PMF (MNXM01; mnx:PMF), H, charge 1, SMILES [H+]
- cis-zeatin (MNXM733190; chebi:46570), C10H13N5O, charge 0, SMILES C/C(=C/CNC1=NC=NC2=C1N=CN2)CO

The same reaction in each source database:
- MetaCyc TRANS-RXN-201: cis-zeatin [outside] + H+ [outside] => cis-zeatin [inside] + H+ [inside]
- ModelSEED rxn27356 (TRANS-RXN-201.ce): H+ [outside] + cis-Zeatin [outside] = H+ [inside] + cis-Zeatin [inside]
